Caption: Synthesis pathway of per-6-thiolated α-CD. The first step is the formation of iodinated α-CD in the presence of Ph3P followed by the formation of per-6-thiolated α-CD in the presence of thiourea.
Paper: Per-6-Thiolated Cyclodextrins: A Novel Type of Permeation Enhancing Excipients for BCS Class IV Drugs. Mulazim Hussain Asim, et al. ACS Appl Mater Interfaces. 2020 Feb 19;12(7):7942-7950. PMC7205388, Figure 1
Pathway figure: Synthesis pathway of per-6-thiolated Alpha-CD
